ANKRD7: innate immunity interactions
Curated in InnateDB. Organism: Homo sapiens.

ANKRD7 interacts with EGR1 (physical association; ANKRD7 dna). chromatin immunoprecipitation assay, prostate cancer cell line, PMID 19032775